Pathway: NAD(+) biosynthesis
Organism: Saccharolobus solfataricus (strain ATCC 35092 / DSM 1617 / JCM 11322 / P2) (Sulfolobus solfataricus)

Class: Cofactor biosynthesis

Sub-pathway: NAD(+) from deamido-NAD(+) (ammonia route)
Step 1 of 1: NH(3)-dependent NAD(+) synthetase, gene nadE (SSO2172), UniProt Q97WN9, EC 6.3.1.5
  deamido-NAD(+) + NH4(+) + ATP = AMP + diphosphate + NAD(+) + H(+) [RHEA:21188]
  Function: Catalyzes the ATP-dependent amidation of deamido-NAD to form NAD. Uses ammonia as a nitrogen source.
  Evidence for the pathway: by sequence model

Sub-pathway: NAD(+) from nicotinamide D-ribonucleotide
Step 1 of 1: Nicotinamide-nucleotide adenylyltransferase, gene SSO0255, UniProt P57084, EC 2.7.7.1
  beta-nicotinamide D-ribonucleotide + ATP + H(+) = diphosphate + NAD(+) [RHEA:21360]
  Location: Cytoplasm

Sub-pathway: iminoaspartate from L-aspartate (oxidase route)
Step 1 of 1: L-aspartate oxidase, gene nadB (SSO0997), UniProt Q97ZC5, EC 1.4.3.16
  L-aspartate + O2 => iminosuccinate + H2O2 [RHEA:25876]
  Cofactors: FAD
  Location: Cytoplasm
  Function: Catalyzes the oxidation of L-aspartate to iminoaspartate, the first step in the de novo biosynthesis of NAD(+).
  Evidence for the pathway: by similarity

Sub-pathway: quinolinate from iminoaspartate
Step 1 of 1: Quinolinate synthase, gene nadA (SSO0998), UniProt Q97ZC4, EC 2.5.1.72
  iminosuccinate + dihydroxyacetone phosphate => quinolinate + phosphate + 2 H2O + H(+) [RHEA:25888]
  Cofactors: [4Fe-4S] cluster
  Location: Cytoplasm
  Function: Catalyzes the condensation of iminoaspartate with dihydroxyacetone phosphate to form quinolinate.
  Evidence for the pathway: by sequence model
